PUT3 regulon
Candida albicans SC5314, YEASTRACT+

Systematic name: C1_07020C_A
Product: Put3p
Targets: 728 genes: 337 with DNA binding evidence, 413 with expression evidence, 22 with both
Sign: positive means that the factor raises the gene's expression

Chip-on-chip (direct evidence; PMID 29242833). Strain SC5314. Condition: YPD 30.C. Genes bound (6):
C3_07910W_A, CR_02890C_A, MCU1, OPT1, PTR2, RTA3

Chip-on-chip (direct evidence; PMID 29242833). Strain SC5314. Condition: Control, YPD, 30.C. Genes bound (332):
ACO1, ADE4, AGC1, AGP2, AIP2, ALG8, ARC19, ARG83, ATP1, BAS1, BEM2, BEM3, BET4, BMT1, BUB3, BUD2, C1_00020C_A, NAA25, C1_00570C_A, C1_00810W_A, C1_01360C_A, C1_02410C_A, C1_02500W_A, MNN43, C1_02730W_A,
C1_03870C_A, C1_03920C_A, C1_03990W_A, C1_04110W_A, C1_04160C_A, C1_04180W_A, C1_04200C_A, C1_04280C_A, C1_04600C_A, C1_04930C_A, C1_05010C_A, C1_05180C_A, C1_05420W_A, C1_06120C_A, C1_06390W_A, C1_06410W_A, C1_06870C_A, C1_07510W_A, C1_07640C_A, C1_07990C_A, C1_08350C_A, C1_09840C_A, C1_10580C_A, C1_11020W_A, C1_11180C_A,
C1_11320C_A, C1_12480W_A, C1_12860C_A, C1_13370W_A, C1_13380W_A, ZMS1, C2_00280C_A, C2_00290W_A, C2_01220W_A, C2_01730W_A, C2_01750C_A, C2_01800W_A, C2_02170W_A, ZRT3, C2_02190C_A, C2_02230C_A, C2_02500W_A, MNN41, C2_03900C_A, C2_06620W_A, C2_06770W_A, C2_08920W_A, UBP8, MNE1, C3_01210C_A,
C3_01220W_A, C3_01440C_A, C3_01540W_A, C3_02330C_A, C3_02360C_A, PET111, C3_02710W_A, C3_04630W_A, C3_05440C_A, C3_05510W_A, C3_05750C_A, C3_05760W_A, C3_05820W_A, C3_06040W_A, C3_06990W_A, C3_07100C_A, C3_07930C_A, C4_00610W_A, C4_00940W_A, C4_01120C_A, C4_01560C_A, C4_01570C_A, C4_01630C_A, C4_01640C_A, C4_02200C_A,
C4_02210W_A, C4_03080W_A, DNF3, C4_03230C_A, C4_03740W_A, C4_03750C_A, C4_03760W_A, C4_03770W_A, C4_03930C_A, C4_04800W_A, C4_05380C_A, C4_05810W_A, TCA17, C4_06470W_A, CCJ1, C5_00530W_A, C5_00600C_A, C5_00620W_A, C5_00790C_A, C5_01150C_A, C5_01160C_A, C5_01590W_A, C5_01730W_A, C5_02390C_A, C5_02520W_A,
C5_02590C_A, C5_02730C_A, SNU66, C5_03150W_A, C5_03850W_A, C5_03950W_A, C5_04050W_A, C5_04960W_A, C5_04980W_A, C6_00520W_A, C6_00890W_A, C6_00980C_A, C6_01400W_A, C6_01560W_A, C6_01780C_A, C6_02400W_A, C6_03380W_A, C6_03420W_A, C6_03460W_A, C6_03470W_A, C6_04070C_A, C6_04080W_A, C6_04120C_A, C6_04230W_A, C7_00630C_A,
C7_00850W_A, C7_00920C_A, C7_01390W_A, C7_01400C_A, SPC72, C7_01500W_A, C7_01680C_A, C7_02110W_A, C7_02310C_A, C7_03410C_A, C7_03890C_A, CAN3, CAS1, CCN1, CDC24, CDC27, CHO2, CIC1, CR_00110W_A, CR_00450C_A, CAB3, CR_01020C_A, PRP40, CR_01180W_A, CR_01260W_A,
CR_01320C_A, CR_01490C_A, NUE1, CR_02630C_A, CR_03260W_A, CR_03410W_A, CR_03840C_A, CR_04860C_A, CR_06190C_A, CR_06250W_A, CR_06570C_A, CR_06580W_A, CR_06630W_A, CR_06930W_A, CR_08940W_A, CR_09060W_A, PRP4, CR_09500C_A, CR_09530C_A, CR_09580C_A, CR_09590W_A, CR_10120C_A, CST5, DAL81, DED1,
DOT4, ECI1, ECM14, EFH1, ERG2, ERG251, FAD2, FESUR1, FLC2, FOX2, FTR1, GAP6, GIR2, GIT3, GLC7, GLN1, GPI1, HAL9, HEM3, HIR1, HRT1, HTA2, IDP2, IFH1, ILV6,
IPT1, KEM1, KIP4, KIS2, KSP1, LAC1, MEA1, MED22, MET4, MIS12, MNN22, MRR1, MRR2, MRV1, MSB2, MSS11, MSS116, MST1, MUC1, MYO1, NAM2, NMT1, OP4, OPI1, OPT3,
ORF298, OSH3, OST1, PBS2, PCL1, PDC11, PDE2, PDI1, PEA2, PET9, PEX11, PGA30, PGA39, PGA61, PHO81, PHO89, PIN4, POX1, PPR1, PPS1, PSA2, PTC8, PTR2, PUT1, RAD52,
RAD9, RBR1, RCK2, RDN5, REV3, RFX1, RGS2, RGT1, RHR2, RIM9, RPL23A, RPL35, RPS27A, RPS3, RRN3, RXT3, SAM50, SCP1, SCT2, SEF1, SEF2, SEN2, SEP7, SET6, SFL2,
SGA1, SIM1, SLF1, SPT5, SPT6, SRP54, SSN8, STN1, TEA1, TEN1, TEP1, TIF5, TOA2, TOP1, TPK1, TRY5, UBP1, URE2, UTP4, VID27, VMA22, VTC3, WOR2, YCP4, YKE2,
YML6, YOX1, ZCF16, ZCF19, ZCF32, ZCF8, CR_01840W_A

Microarray analysis - wt vs TF mutant (indirect evidence; PMID 29242833). Strain SC5314. Condition: Control, YPD, 30.C. Genes positively regulated (413):
ABP140, ABZ1, ACP1, ACP12, ADE13, ADE6, ADE8, AGT1, AHR1, AIP2, ALA1, ALD6, ALI1, ALS1, AMN1, ASN1, ATF1, ATG9, ATP1, ATP14, ATP19, ATP2, ATP20, ATP5, ATP7,
AXL1, BMS1, C1_00160C_A, C1_00450C_A, C1_00460W_A, C1_01010W_A, C1_01490W_A, C1_01710W_A, C1_01910W_A, C1_02330C_A, C1_02650W_A, C1_03370W_A, C1_03790C_A, C1_04370C_A, C1_04560W_A, C1_04600C_A, C1_05360C_A, C1_05490C_A, C1_05630C_A, QCR10, C1_06970C_A, C1_07010W_A, C1_07160C_A, C1_07220W_A, C1_07630W_A,
NUO4, C1_08900W_A, C1_09020W_A, C1_09780C_A, C1_10620W_A, C1_10970W_A, C1_11320C_A, C1_11850W_A, C1_12280C_A, C1_12680W_A, C1_12760W_A, C1_13280C_A, C1_13430C_A, C1_13810W_A, SMF13, ZMS1, C1_14080W_A, C1_14090W_A, C2_00400C_A, C2_00600C_A, C2_00760C_A, C2_01070W_A, C2_01570W_A, C2_01740C_A, C2_01750C_A,
C2_02280W_A, C2_02310W_A, C2_02540W_A, C2_02570W_A, C2_02580W_A, C2_03760C_A, C2_03950W_A, C2_04080W_A, C2_04160W_A, C2_04570W_A, C2_04790C_A, C2_05160C_A, C2_06230W_A, C2_06260W_A, C2_06440C_A, C2_06920C_A, C2_07000W_A, C2_07190C_A, C2_07550W_A, C2_07640W_A, C2_07800W_A, C2_08840W_A, C2_09590C_A, C2_09660W_A, C2_09870W_A,
C2_09910C_A, C3_01560W_A, C3_01610W_A, C3_01850W_A, PMP3, C3_02190C_A, C3_02880W_A, C3_03150W_A, QCR6, SNU13, C3_04840C_A, C3_04920C_A, C3_05140C_A, C3_06370C_A, C3_06390W_A, C3_06540C_A, C3_06550C_A, C3_06760W_A, EVP1, C4_00330C_A, C4_01140C_A, C4_01990W_A, C4_03400W_A, C4_03410W_A, C4_03720C_A,
C4_03730C_A, C4_03830W_A, C4_04720W_A, C4_04970C_A, C4_05010W_A, C4_05260W_A, C4_05310W_A, C4_05400C_A, C4_06210C_A, C4_07060W_A, C5_00280C_A, C5_00310C_A, C5_00320W_A, C5_00550C_A, C5_00820W_A, PPR4, C5_02410C_A, C5_02590C_A, C5_03290C_A, C5_03700C_A, C5_03850W_A, C5_03880C_A, C5_04530W_A, C5_05140W_A, COR1,
C5_05250C_A, C6_00920W_A, C6_00930C_A, C6_01360W_A, C6_01590W_A, C6_01780C_A, C6_01890C_A, C6_01980C_A, C6_02330W_A, C6_02460C_A, C6_02740W_A, C6_03300C_A, C6_03310W_A, C6_03370W_A, C6_03390W_A, C6_03730C_A, C6_04180W_A, C6_04250W_A, C6_04290W_A, C7_00160C_A, C7_00770W_A, C7_01020C_A, C7_01030C_A, C7_01160C_A, C7_01280C_A,
C7_01350C_A, C7_02120C_A, C7_02130W_A, C7_02480W_A, C7_02660C_A, C7_03000C_A, C7_03400C_A, C7_04140C_A, C7_04340C_A, CAN1, CAN3, CAR1, CAS1, CCC1, CDG1, CDR1, CDR11, COX4, COX5, COX6, COX7, COX8, CR_00370W_A, CR_00430C_A, CR_00600C_A,
CR_00700W_A, CR_01020C_A, CR_01410C_A, CR_01560W_A, CR_01780W_A, CR_03120W_A, CR_03350C_A, CR_03530W_A, CR_03940W_A, CR_04170W_A, CR_04240C_A, CR_04580W_A, CR_06450W_A, CR_06790C_A, CR_07020W_A, CR_07190W_A, CR_07320C_A, CR_07370W_A, CR_09800C_A, CR_10140W_A, CR_10410C_A, CR_10750C_A, CTA2, CTR1, CUP9,
CYB2, CYC1, CYT1, DBP3, DBP7, DBP8, DDR48, DEF1, DTD2, ECM1, ECM21, ECM22, EFB1, ELF1, ENA21, ENP1, ERG5, FAD2, FBP1, FDH1, FMA1, FTR2, FUM12, GAL1, GAL10,
GAL7, GAR1, GDH2, GIN4, GLN1, GPX2, GRP1, HAS1, HBR2, HBR3, HGH1, HGT10, HGT20, HGT6, HMG1, HPD1, HSP21, HSP60, HSP90, HST2, IDH1, IDH2, IDP2, IFE2, ISA2,
KGD1, KGD2, LAT1, LEU1, LSC1, LSC2, MAE1, MAK21, MAL31, MCI4, MGE1, MIG1, MIR1, MPP10, MRP2, MRP7, MRPL19, MRPL33, MRPL37, MRPL6, MRPL8, MRT4, MSF1, NAG3, NAN1,
NCE102, NDH51, NHP2, NIP7, NOC2, NOG1, NOP1, NOP10, NOP5, NSA1, NUC2, NUO2, NUP49, OSM2, OYE2, PAM18, PCK1, PDA1, PES1, PET9, PGA17, PHO4, PPS1, PRP8, PRS1,
PTC2, PTC8, PTP2, PUS4, PUS7, PUT1, PUT2, PWP2, QCR2, QCR7, QCR8, QCR9, REG1, REX2, RGT1, RLP24, RMS1, RNR21, ROB1, RPA135, RPC19, RPC40, RPF2, RPL20B, RPL29,
RPL35, RPL6, RPO26, RPP1, RPS14B, RPS18, RPS19A, RPS5, RPS6A, RPS7A, RRP6, RRP8, RVB2, SAM4, SCW4, SDH12, SDS24, SEC18, SER2, SHA3, SIK1, SMF12, SOD2, SPB1, SPE3,
SSA2, SSC1, STD1, STI1, STT4, SUT1, SYN8, TEC1, TIM22, TLO10, TMA19, TOM20, TOM22, TOM7, TPO3, TRY3, TSR2, TUF1, TYE7, UBA4, URA2, URA7, UTP18, UTP4, VID21,
VPS23, VPS28, YHB1, YHM1, YHM2, YIM1, YNK1, YVH1, ZCF23, ZCF31, ZPR1, C6_03190C_A, C5_02960C_A
